A lipid-related gene of Danio rerio (LIPID MAPS Proteome Database).

Similarity: Belongs to the nuclear hormone receptor family.
Similarity: Contains nuclear receptor DNA-binding domain.
GO function: ligand-activated sequence-specific DNA binding RNA polymerase II transcription factor activity (IEA); sequence-specific DNA binding (IEA); steroid hormone receptor activity (IEA); zinc ion binding (IEA)
GO component: nucleus (IEA)
Domains: Nuclear hormone receptor, ligand-binding; Nuclear hormone receptor, ligand-binding, core; Steroid hormone receptor; Transcription factor COUP; Zinc finger, NHR/GATA-type; Zinc finger, nuclear hormone receptor-type

The entry described above is hnf4a, hepatocyte nuclear factor 4, alpha (Danio rerio).